Pathway: fatty acid biosynthesis
Organism: Macaca fascicularis (Crab-eating macaque) (Cynomolgus monkey)

Class: Lipid metabolism

Member: Very long chain fatty acid elongase 4, gene ELOVL4, UniProt Q95K73, EC 2.3.1.199
  a very-long-chain acyl-CoA + malonyl-CoA + H(+) => a very-long-chain 3-oxoacyl-CoA + CO2 + CoA [RHEA:32727]
  hexacosanoyl-CoA + malonyl-CoA + H(+) => 3-oxooctacosanyol-CoA + CO2 + CoA [RHEA:36519]
  octacosanoyl-CoA + malonyl-CoA + H(+) => 3-oxo-triacontanoyl-CoA + CO2 + CoA [RHEA:36807]
  triacontanoyl-CoA + malonyl-CoA + H(+) => 3-oxo-dotriacontanoyl-CoA + CO2 + CoA [RHEA:43852]
  (19Z,22Z,25Z,28Z,31Z)-tetratriacontapentaenoyl-CoA + malonyl-CoA + H(+) => 3-oxo-(21Z,24Z,27Z,30Z,33Z)-hexatriacontapentaenoyl-CoA + CO2 + CoA [RHEA:36871]
  (4Z,7Z,10Z,13Z,16Z,19Z)-docosahexaenoyl-CoA + malonyl-CoA + H(+) => 3-oxo-(6Z,9Z,12Z,15Z,18Z,21Z)-tetracosahexaenoyl-CoA + CO2 + CoA [RHEA:36943]
  (7Z,10Z,13Z,16Z)-docosatetraenoyl-CoA + malonyl-CoA + H(+) => (9Z,12Z,15Z,18Z)-3-oxotetracosatetraenoyl-CoA + CO2 + CoA [RHEA:36479]
  (11Z,14Z,17Z,20Z,23Z)-hexacosapentaenoyl-CoA + malonyl-CoA + H(+) => 3-oxo-(13Z,16Z,19Z,22Z,25Z)-octacosapentaenoyl-CoA + CO2 + CoA [RHEA:36819]
  (13Z,16Z,19Z,22Z,25Z)-octacosapentaenoyl-CoA + malonyl-CoA + H(+) => 3-oxo-(15Z,18Z,21Z,24Z,27Z)-triacontapentaenoyl-CoA + CO2 + CoA [RHEA:36843]
  (15Z,18Z,21Z,24Z,27Z)-triacontapentaenoyl-CoA + malonyl-CoA + H(+) => 3-oxo-(17Z,20Z,23Z,26Z,29Z)-dotriacontapentaenoyl-CoA + CO2 + CoA [RHEA:36851]
  (17Z,20Z,23Z,26Z,29Z)-dotriacontapentaenoyl-CoA + malonyl-CoA + H(+) => 3-oxo-(19Z,22Z,25Z,28Z,31Z)-tetratriacontapentaenoyl-CoA + CO2 + CoA [RHEA:36859]
  (21Z,24Z,27Z,30Z,33Z)-hexatriacontapentaenoyl-CoA + malonyl-CoA + H(+) => 3-oxo-(23Z,26Z,29Z,32Z,35Z)-octatriacontapentaenoyl-CoA + CO2 + CoA [RHEA:36875]
  (11Z,14Z,17Z,20Z)-hexacosatetraenoyl-CoA + malonyl-CoA + H(+) => (13Z,16Z,19Z,22Z)-3-oxooctacosatetraenoyl-CoA + CO2 + CoA [RHEA:36907]
  (13Z,16Z,19Z,22Z)-octacosatetraenoyl-CoA + malonyl-CoA + H(+) => 3-oxo-(15Z,18Z,21Z,24Z)-triacontatetraenoyl-CoA + CO2 + CoA [RHEA:36911]
  (15Z,18Z,21Z,24Z)-triacontatetraenoyl-CoA + malonyl-CoA + H(+) => 3-oxo-(17Z,20Z,23Z,26Z)-dotriacontatetraenoyl-CoA + CO2 + CoA [RHEA:36915]
  (17Z,20Z,23Z,26Z)-dotriacontatetraenoyl-CoA + malonyl-CoA + H(+) => 3-oxo-(19Z,22Z,25Z,28Z)-tetratriacontatetraenoyl-CoA + CO2 + CoA [RHEA:36919]
  (19Z,22Z,25Z,28Z)-tetratriacontatetraenoyl-CoA + malonyl-CoA + H(+) => 3-oxo-(21Z,24Z,27Z,30Z)-hexatriacontatetraenoyl-CoA + CO2 + CoA [RHEA:36923]
  (21Z,24Z,27Z,30Z)-hexatriacontatetraenoyl-CoA + malonyl-CoA + H(+) => 3-oxo-(23Z,26Z,29Z,32Z)-octatriacontatetraenoyl-CoA + CO2 + CoA [RHEA:36927]
  (6Z,9Z,12Z,15Z,18Z,21Z)-tetracosahexaenoyl-CoA + malonyl-CoA + H(+) => 3-oxo-(8Z,11Z,14Z,17Z,20Z,23Z)-hexacosahexaenoyl-CoA + CO2 + CoA [RHEA:36947]
  (8Z,11Z,14Z,17Z,20Z,23Z)-hexacosahexaenoyl-CoA + malonyl-CoA + H(+) => 3-oxo-(10Z,13Z,16Z,19Z,22Z,25Z)-octacosahexaenoyl-CoA + CO2 + CoA [RHEA:36963]
  (10Z,13Z,16Z,19Z,22Z,25Z)-octacosahexaenoyl-CoA + malonyl-CoA + H(+) => 3-oxo-(12Z,15Z,18Z,21Z,24Z,27Z)-triacontahexaenoyl-CoA + CO2 + CoA [RHEA:36967]
  (12Z,15Z,18Z,21Z,24Z,27Z)-triacontahexaenoyl-CoA + malonyl-CoA + H(+) => 3-oxo-(14Z,17Z,20Z,23Z,26Z,29Z)-dotriacontahexaenoyl-CoA + CO2 + CoA [RHEA:36979]
  (14Z,17Z,20Z,23Z,26Z,29Z)-dotriacontahexaenoyl-CoA + malonyl-CoA + H(+) => 3-oxo-(16Z,19Z,22Z,25Z,28Z,31Z)-tetratriacontahexaenoyl-CoA + CO2 + CoA [RHEA:36983]
  (16Z,19Z,22Z,25Z,28Z,31Z)-tetratriacontahexaenoyl-CoA + malonyl-CoA + H(+) => 3-oxo-(18Z,21Z,24Z,27Z,30Z,33Z)-hexatriacontahexaenoyl-CoA + CO2 + CoA [RHEA:36995]
  (9Z,12Z,15Z,18Z,21Z)-tetracosapentaenoyl-CoA + malonyl-CoA + H(+) => 3-oxo-(11Z,14Z,17Z,20Z,23Z)-hexacosapentaenoyl-CoA + CO2 + CoA [RHEA:37243]
  Location: Endoplasmic reticulum membrane; Multi-pass membrane protein
  Function: Catalyzes the first and rate-limiting reaction of the four reactions that constitute the long-chain fatty acids elongation cycle. This endoplasmic reticulum-bound enzymatic process allows the addition of 2 carbons to the chain of long- and very long-chain fatty acids (VLCFAs) per cycle. Condensing enzyme that catalyzes the synthesis of very long chain saturated (VLC-SFA) and polyunsaturated (PUFA) fatty acids that are involved in multiple biological processes as precursors of membrane lipids and lipid mediators. May play a critical role in early brain and skin development.
  Evidence for the pathway: by sequence model
Member: Very-long-chain 3-oxoacyl-CoA reductase, gene HSD17B12, UniProt Q4R5G7, EC 1.1.1.330, 1.1.1.62
  a very-long-chain (3R)-3-hydroxyacyl-CoA + NADP(+) = a very-long-chain 3-oxoacyl-CoA + NADPH + H(+) [RHEA:48680]
  17beta-estradiol + NAD(+) = estrone + NADH + H(+) [RHEA:24612]
  17beta-estradiol + NADP(+) = estrone + NADPH + H(+) [RHEA:24616]
  3-oxooctadecanoyl-CoA + NADPH + H(+) = (3R)-hydroxyoctadecanoyl-CoA + NADP(+) [RHEA:39151]
  (7Z,10Z,13Z,16Z)-3-oxodocosatetraenoyl-CoA + NADPH + H(+) = (3R)-hydroxy-(7Z,10Z,13Z,16Z)-docosatetraenoyl-CoA + NADP(+) [RHEA:39323]
  3-oxo-(7Z,10Z,13Z,16Z,19Z)-docosapentaenoyl-CoA + NADPH + H(+) = (3R)-hydroxy-(7Z,10Z,13Z,16Z,19Z)-docosapentaenoyl-CoA + NADP(+) [RHEA:39459]
  3-oxo-(8Z,11Z,14Z)-eicosatrienoyl-CoA + NADPH + H(+) = (3R)-hydroxy-(8Z,11Z,14Z)-eicosatrienoyl-CoA + NADP(+) [RHEA:39311]
  Location: Endoplasmic reticulum membrane; Multi-pass membrane protein
  Function: Catalyzes the second of the four reactions of the long-chain fatty acids elongation cycle. This endoplasmic reticulum-bound enzymatic process, allows the addition of two carbons to the chain of long- and very long-chain fatty acids/VLCFAs per cycle. This enzyme has a 3-ketoacyl-CoA reductase activity, reducing 3-ketoacyl-CoA to 3-hydroxyacyl-CoA, within each cycle of fatty acid elongation. Thereby, it may participate in the production of VLCFAs of different chain lengths that are involved in multiple biological processes as precursors of membrane lipids and lipid mediators. May also catalyze the transformation of estrone (E1) into estradiol (E2) and play a role in estrogen formation.
  Evidence for the pathway: by similarity
